Solute carrier family 28
Organism: Homo sapiens
Source: HGNC, mainclass

Members (3):
SLC28A1, SLC28A2, SLC28A3